Relations of Homo sapiens SNORD116-3 in Comparative Toxicogenomics Database, through Pathway Commons

SNORD116-3 is affected by aflatoxin B1 [PMID 27153756]; benzo[a]pyrene [PMID 27901495].